Pathway figure: Targeting non-coding RNAs in unstable atherosclerotic plaques: Mechanism, regulation, possibilities, and limitations
Paper: Targeting non-coding RNAs in unstable atherosclerotic plaques: Mechanism, regulation, possibilities, and limitations. Xiaoxin Li, et al. Int J Biol Sci. 2021;17(13):3413-3427. PMC8416736, F4
Text mining of the figure suggests these Homo sapiens genes: IGF1, ABCA1, TLR4, IL1B, NLRP3

Caption: Regulatory mechanism of macrophages in unstable plaques. Insulin-like growth factor-1 receptor (IGF-1R) deletion inhibits cholesterol outflow by suppressing the expression of TNF-α, MCP-1 and IL-6 through ABCA1/ABCG1 pathway. In contrast, C1q/tumor necrosis factor-related protein-3 (CTRP3) promotes cholesterol outflow through PPAR-γ. The high expression of CTRP3 and CTRP9 can inhibit the macrophage inflammation through NFκB pathway. Pigment epithelium-derived factor (PEDF) can activate ERK, p38 and JNK phosphorylation to inhibit macrophage inflammation. NLRP3 inflammasomes induces inflammation by activating IL-1β and IL-18. Interferon-γ produced by Th1 T cells and natural killer (NK) cells activates the phosphorylation of JAK and STAT to promote inflammation. Leukotriene receptors (LTs-R) and its cofactor FLAP target FLAP/5-LO/Leukotriene pathway to inhibit inflammation. The tyrosine kinase inhibitor AG1296 suppresses inflammation by reducing the expression of MMP-2 and MMP-9 via PDGF/PDGFR pathway.
